Fish Oils
Salmo salar, Comparative Toxicogenomics Database, MeSH D005395

Fish Oils results in increased expression of mRNA:
- CAT (PMID 21377462)
